Pathway figure: Leptin‐melanocortin pathway and associated treatments [15, 16, 17, 18]
Paper: IMPROVE 2023: The 2nd International Meeting on Pathway‐Related Obesity: Vision & Evidence. Karine Clément, et al. Clin Obes. 2025 Jul 31;15(5). PMC12401656, F1
Automatic matches of the figure's words to Homo sapiens gene names (unchecked): LEPR, POMC, MC4R

Caption: The leptin‐melanocortin pathway and associated treatments [15, 16, 17, 18]. LEPR, leptin receptor; MC4R, melanocortin‐4 receptor; POMC, proopiomelanocortin
